PRSS3 (Homo sapiens): relations recorded in Comparative Toxicogenomics Database
Gene-to-gene relations here were derived automatically, often by joining two papers through a shared chemical. They need not mean that one gene acts on the other.

PRSS3 has its expression controlled by PPARA [PMID 19710929].
PRSS3 is affected by 2-methylcholine [PMID 21179406]; Aflatoxin B2 alpha [PMID 30157460]; Arsenic [PMID 15987713, 32525701]; CGP 52608 [PMID 28238834]; N-nitrosodiethylamine [PMID 21527772]; aflatoxin B1 [PMID 30157460]; amosite asbestos [PMID 32062310]; benzo[a]pyrene [PMID 27901495]; butanal [PMID 26079696]; cyclosporin A [PMID 27989131]; fonofos [PMID 22847954]; formaldehyde [PMID 27664576]; hydroquinone [PMID 31256213]; lead(0) [PMID 19921347]; nickel atom [PMID 25583101]; parathion [PMID 22847954]; pirinixic acid [PMID 19710929]; silicon dioxide [PMID 25895662]; sodium dodecyl sulfate [PMID 31734321]; tebuconazole [PMID 30458266]; temozolomide [PMID 31758290]; terbufos [PMID 22847954]; zoledronic acid [PMID 20977926].
PRSS3 is in a complex with RORA.